hsa-miR-301b-3p
Homo sapiens, DIANA-TarBase

Experimentally supported targets (157):
AARS2, ABL1, ACBD5, ACVR1, ANKIB1, ANKRD52, ARL6IP1, ARPC1A, ASAP2, ASF1B, ASH1L, ATG16L1, ATP11B, ATP13A3, ATXN10, BAG5, BCAT1, BCL2L11, BICD2, BROX, BTBD3, CALM2, CCDC137, CCND2, CCNG2,
CD99, CDC5L, CDKN1A, CDV3, CENPF, CLCN5, CMTR2, CNIH1, COL1A2, COL6A3, CPEB4, CREB3L2, CSNK1D, CYBRD1, DCAF13, DCBLD2, DCUN1D3, DDX17, DDX3Y, DDX5, DGKH, DHX30, DICER1, ELL2, ELOA,
ELOC, ERP44, EXOC5, FN1, FOSL2, GMFB, GNAI2, HELB, HSPE1, IFI30, IL6ST, IRF1, ITGB8, JARID2, KANK2, KCNQ5, KDELR2, KIF2C, KLHL20, KMT2C, KNTC1, LDLR, LIPA, LMNA, LTBP1,
MAP1B, MAP3K9, MB21D2, MBNL3, MIER1, MREG, MTMR4, MTMR6, MTMR9, NABP1, NCEH1, NDUFA7, NFKB1, NIBAN1, OAS3, OSMR, P3H4, PARP1, PDZD11, PHAF1, PHF20, PIGS, PIK3R2, PLOD2, POLR2B,
PPP1R15B, PPP3R1, PRKAA1, PSAP, PTPN4, PUM2, RAB1A, RAB34, RAI14, RASA1, RBBP8, RDH11, RELCH, RNF24, RUNX3, SBF2, SDC4, SEC11A, SEPTIN2, SESN2, SLAIN1, SLC41A3, SLC7A11, SMAD5, SMC4,
SOD2, SPATA2, SRRM2, STAT3, STK38, STK4, STX6, SYNCRIP, TAOK1, TBL1XR1, TENM2, TET2, THOP1, TPX2, TXNIP, UBB, UBC, UBE2D3, UBE2W, ULK2, VEZF1, VHL, WBP1, WIPF2, WNK1,
ZBTB35, ZBTB38, ZBTB4, ZFP36, ZFYVE26, ZNF217, ZNF337
